N/A, Hepatotoxicity, Hepatopathy, including a constellation of observable effects leads to Alterations, Cellular proliferation / hyperplasia
Key event relationship 996, AOP-Wiki
Upstream event: N/A, Hepatotoxicity, Hepatopathy, including a constellation of observable effects
Downstream event: Alterations, Cellular proliferation / hyperplasia

Part of:
- Sustained AhR Activation leading to Rodent Liver Tumours (AOP 41)